Pathway figure: The key proinflammatory pathway induced by enteric pathogens results in nuclear factor kappa B (NFKB) mediated transcription of interleukin 8 (IL-8)
Paper: Intestinal epithelial responses to enteric pathogens: effects on the tight junction barrier, ion transport, and inflammation. J Berkes, et al. Gut. 2003 Mar;52(3):439-451. PMC1773546, Figure 3
Automatic matches of the figure's words to Homo sapiens gene names (unchecked): TRAF2, TRAF6, ARF6, MYD88, TLR5

Caption: The key proinflammatory pathway induced by enteric pathogens results in nuclear factor κB (NFκB) mediated transcription of interleukin 8 (IL-8). Secreted IL-8, in addition to factors such as pathogen elicited epithelial derived chemoattractant (PEEC), stimulates the transepithelial migration of neutrophils. Intraluminal neutrophils target the pathogens for destruction. The precise bacterial components involved in evoking the inflammatory response and the details of the signalling pathways involved have not been determined in all cases. The mitogen activated protein kinases (p38, c-Jun NH2 terminal kinase (JNK), and ERK1/2) play a central role in many of these pathways. Pathogen associated molecular patterns, such as lipopolysaccharide (LPS) and flagellin, bind to cognate toll-like receptors (TLRs) to elicit a response. Finally, non-IL-8 mediated proinflammatory pathways also exist in epithelial cells. PKC, protein kinase C; EPEC, enteropathogenic Escherichia coli; IκB, inhibitory protein κB; IKK, IκB kinase; NIK, NFκB inducing kinase; AP-1, activating protein 1.
